Gng12 (MGI:MGI:1336171)
Organism: Mus musculus
Type: Gene Ontology causal activity model

Annotated activities:
- Gng12 has PDZ domain binding [sequence orthology: PMID 23209302]